Organism: Pseudomonas aeruginosa PAO1
Source: PAMDB

Proteins:
adenine deaminase (PA0148)

Metabolites:
Hypoxanthine; Phosphate; Inosinic acid; Ribose 1-phosphate; Inosine; Water; Pyrophosphate; Phosphoribosyl pyrophosphate; Ammonium; Adenine; Adenosine; Hydrogen Ion

Pathway: adenine and adenosine salvage I